OptFlux repository model iRP911: genome-scale metabolic model of an organism that the file does not name

The model has 1142 reactions, 1104 metabolites and 0 genes. Metabolites by compartment: cytosol 916, periplasm 85, extracellular space 73, external_Species 30.
The model file names no subsystems; reactions are grouped by the subsystem or pathway that their identifiers have in BiGG, VMH, KEGG or MetaCyc, so a group may be only a fragment of its pathway.

Subsystems (reactions, genes):
- Reactions with no subsystem: 901, 0
- Transport: 176, 0
- Exchange and demand reactions: 65, 0

Biomass reaction biomass synthesis: 0.61021 L-rhamnose + 0.0002196 CoA + 0.0002196 FMN + 8.184e-05 tetrahydrofolate + 0.2774 L-glutaminyl-tRNA(Gln) + 0.00407 Na+ + 0.00407 phosphate + 0.00407 SO42- + 0.34671 (1,4-beta-D-glucosyl)(n+1) + 0.00022968 (2S)-methylsuccinyl-CoA + 6.864e-05 (R)-3-hydroxybutanoyl-CoA + 0.0002196 (S)-adenosyl-L-methionine + 0.0023707 (S)-malate + 0.00019536 (S)-methylmalonyl-CoA + 0.00069432 2-oxoglutarate + 0.0012118 2-phospho-D-glycerate + 0.0006204 6-phospho-D-gluconate + 0.014441 acetyl-CoA + 0.0018005 ADP + 0.00078936 AMP + 0.046903 ATP + 0.0002196 biotin + 0.0002196 chorismate + 0.0012461 citrate + 0.0002196 coenzyme-B12 + 0.086994 CTP + 0.015288 dATP + 0.033249 dCTP + 0.0031733 D-glucose-6-phosphate + 0.033249 dGTP + 0.0001 diphosphoundecaprenyl-[GlcNAc-MurNAc-pentapeptide](n+1) + 6.036e-05 di-trans,poly-cis-undecaprenyl-diphosphate + 0.015288 dTTP + 0.0002196 FAD + 0.00737 Fe2+ + 0.0018823 fumarate + 0.0002196 glutathione + 0.013651 glycine + 1.1725 glycyl-tRNA(Gly) + 0.010755 glyoxylate + 0.086994 GTP + 0.0002196 heme-d + 0.0002196 heme-o + 0.18447 K+ + 0.0001 KDO2-(lauroyl)-lipid-IVA + 0.0063862 L-alanine + 1.1034 L-alanyl-tRNA(Ala) + 0.24101 L-arginyl-tRNA(Arg) + 0.24971 L-asparaginyl-tRNA(Asn) + 0.24779 L-aspartyl-tRNA(Asp) + 0.00097594 L-cysteinyl-tRNA(Cys) + 0.050501 L-glutamate + 0.014377 L-glutamine + 0.27528 L-glutamyl-tRNA(Glu) + 0.067763 L-histidyl-tRNA(His) + 0.00078672 L-isoleucine + 0.20857 L-isoleucyl-tRNA(Ile) + 0.00078672 L-leucine + 0.39695 L-leucyl-tRNA(Leu) + 0.25754 L-lysyl-tRNA(Lys) + 0.056309 L-methionyl-tRNA(Met) + 0.13596 L-phenylalanyl-tRNA(Phe) + 0.001481 L-proline + 0.31084 L-prolyl-tRNA(Pro) + 0.0011906 L-serine + 0.3101 L-seryl-tRNA(Ser) + 0.0030466 L-threonine + 0.30765 L-threonyl-tRNA(Thr) + 0.00060401 L-tryptophyl-tRNA(Trp) + 0.075485 L-tyrosyl-tRNA(Tyr) + 0.42003 L-valyl-tRNA(Val) + 0.00825 Mg2+ + 0.0033 molybdate + 0.0002196 molybdopterin-guanine-dinucleotide + 0.033189 N-acetyl-D-glucosamine + 0.0027535 NAD+ + 0.0016711 NADH + 0.00093984 NADP+ + 0.0015022 NADPH + 0.01232 NH3 + 0.002274 phosphatidylethanolamine(dihexadec-9-enoyl) + 0.0022561 phosphatidylethanolamine(dihexadecanoyl) + 0.035412 phosphatidylethanolamine(dioctadec-9-enoyl) + 0.0021774 phosphatidylethanolamine(dioctadecanoyl) + 0.0010032 phosphatidylglycerol(dihexadec-9-enoyl) + 0.00099536 phosphatidylglycerol(dihexadecanoyl) + 0.015623 phosphatidylglycerol(dioctadec-9-enoyl) + 0.00096064 phosphatidylglycerol(dioctadecanoyl) + 6.6898e-05 phosphatidyl-L-serine(dihexadec-9-enoyl) + 6.6355e-05 phosphatidyl-L-serine(dihexadecanoyl) + 0.0010415 phosphatidyl-L-serine(dioctadec-9-enoyl) + 6.4038e-05 phosphatidyl-L-serine(dioctadecanoyl) + 0.00062568 phosphoenolpyruvate + 0.27738 poly-beta-hydroxybutyrate(n) + 2.64e-05 propionyl-CoA + 0.045376 putrescine + 0.0002196 pyridoxal-5'-phosphate + 0.00059928 pyruvate + 0.0002196 siroheme + 0.0003864 spirilloxanthin + 0.0018559 succinate + 0.00011616 succinyl-CoA + 0.00033 tetrahydromethanopterin + 0.0002196 thiamine-diphosphate + 0.035522 trehalose + 0.0002196 ubiquinol-8 + 0.040008 UTP + 53.7 GAM + 0.00495 Ca2+ + 0.0033 Cu2+ + 0.0033 Mn2+ + 0.00495 Cl- + 0.0033 Zn2+ =>